EC 2.1.1.107: uroporphyrinogen-III C-methyltransferase (BRENDA) (part 2 of 2)
Reaction: 2 S-adenosyl-L-methionine + uroporphyrinogen III = 2 S-adenosyl-L-homocysteine + precorrin-2

Crystal structure:
- atomistic molecular dynamics study. The binding of the substrate contributes to the stabilization of the structure of the full complex. Conformational changes influence the orientation of the pyrrole rings in the substrate. Conformotional motions lead to more open conformation of enzyme active site to accommodate the substrate; Pseudomonas aeruginosa [Singh 2016]
- both apoform and with S-adenosyl-L-methionine; Thermus thermophilus [Rehse 2005]
- enzyme topology diagramm; Pseudomonas denitrificans (nom. rej.) [Vevodova 2004]
- sitting drop vapor diffusion method, using Tris, pH 8.0, 24% (w/v) PEG 6000 for enzyme without substrate, and 0.2 M lithium sulfate, 0.1 M Tris, pH 8.5, 1.26 M ammonium sulfate for enzyme in complex with uroporphyrinogen III; Pseudomonas aeruginosa [Storbeck 2011]

Cloning:
- 50 fold increase of enzyme activity when overexpressed; Pseudomonas denitrificans (nom. rej.) [Blanche 1989]
- complementation experiments with cysteine autotroph strain; Escherichia coli [Woodcock 1998]
- cysG containing plasmid transformed into Escherichia coli CBK103; Escherichia coli [Warren 1990b]
- DNA and amino acid sequence determination and analysis, the uroporphyrinogen III synthase is naturally fused with the methyltransferase, bypassing the need for uroporphyrinogen III decarboxylase activity, overview. Expression of cobA/hemD and isolate hemD or cobA in Escherichia coli strain BL21(DE3); Desulfovibrio vulgaris [Lobo 2009]
- EC 2.1.1.107 deficient mutants complemented with cysG from Salmonella typhimurium and Escherichia coli and cobA from Pseudomonas denitrificans, overexpression of yeast gene product in Escherichia coli; Saccharomyces cerevisiae [Raux 1999]
- Escherichia coli JM109 used for cloning all recombinant plasmids and expressing the pUC18-derived plasmid, Escherichia coli strain S13009 and BL21(DE3) used for expressing the pQE-derived plasmids and the pET-derived plasmid; Zea mays [Fan 2006]
- expressed in Escherichia coli BL21(DE3) cells; Limosilactobacillus reuteri [Vannini 2011]
- expressed in Escherichia coli DH5alpha, BL21(DE3) and RosettaT (DE3) cells; Escherichia coli [Wang 2014b]
- expressed in Escherichia coli Rosetta (DE3) cells; Hordeum vulgare [Wang 2014a]
- expression in Escherichia coli; Thermus thermophilus, Hordeum vulgare [Rehse 2005, Wang 2014c]
- expression in Escherichia coli and Pseudomonas denitrificans; Methanobacterium ivanovii [Blanche 1991]
- expression of 5 open reading frames, codon 1120-1959 (cobA) encodes EC 2.1.1.107 activity; Pseudomonas denitrificans (nom. rej.) [Crouzet 1990]
- gene cobA, expression in Escherichia coli strain JM109(DE3), the recombinant enzyme renders the bacteria morre resistant to potassium tellurite and potassium tellurate; Geobacillus stearothermophilus [Araya 2009]
- in Escherichia coli CBK103; Zea mays [Sakakibara 1996]
- in Escherichia coli CBK103, amino acids 202-457 responsible for EC 2.1.1.107 activity; Arabidopsis thaliana [Leustek 1997]
- in Escherichia coli JM83 and MV1184; Geobacillus stearothermophilus [Chou 1995]
- overexpression of cobA gene in Escherichia coli TB1; Propionibacterium freudenreichii [Sattler 1995]
- overexpression of cysG gene; Escherichia coli [Warren 1990a, Warren 1990b]
- recombinant expression of C-terminally His-tagged NirE in Escherichia coli strain BL21(DE3), subcloning in Escherichia coli strain DH10B; Pseudomonas aeruginosa [Storbeck 2009]

Purification:
- by NiNTA column; Zea mays [Fan 2006]
- from recombinant E. coli; Geobacillus stearothermophilus, Arabidopsis thaliana [Chou 1995, Leustek 1997]
- from recombinant E. coli using His-tag; Saccharomyces cerevisiae [Raux 1999]
- Ni-NTA column chromatography, and gel filtration; Escherichia coli [Wang 2014b]
- Ni2+-Sepharose column chromatography; Pseudomonas aeruginosa [Storbeck 2011]
- recombinant CobA/HemD , HemD, and CobA from Escherichia coli strain BL21(DE3) by nickel affinity chromatography; Desulfovibrio vulgaris [Lobo 2009]
- recombinant His-tagged NirE from Escherichia coli by metal chelate chromatography and gel filtration to homogeneity; Pseudomonas aeruginosa [Storbeck 2009]
- recombinant protein; Thermus thermophilus [Rehse 2005]

Application:
- analysis (red fluorescent compounds are associated with the recombinant mature SUMT which are identified as sirohydrochlorin and trimethylpyrrocorphin by spectroscopic analysis, slightly alter the protein secondary structure); Zea mays [Fan 2006]
- analysis (uroporphyrinogen III methyltransferase (UMT) is a reporter owing to the catalytic products in the cells that emit strong red fluorescence under UV light. The gene encoding the functional barley UMT (bUMT) is engineered by error-prone PCR and the application of UMT as a red fluorescent reporter in Escherichia coli is broadened. A variant, termed mbUMT, is selected and emitts stronger cell fluorescence than the wild type bUMT expressed in different Escherichia coli strains, under different promoters and induction conditions respectively. The constructed mbUMT with a C-terminal ssrA tag is degraded in cells by the protease ClpXP encoded by Escherichia coli chromosome, whereas the bUMT is expressed as active aggregates. Before they are exported to the periplasm, both proteins catalyze the substrate in the cytoplasm and emit cell fluorescence. The results suggest that the evolved bUMT is a better candidate to monitor in vivo degradation by Escherichia coli ClpXP); Hordeum vulgare [Wang 2014c]

Names used:
- At5g40850; Arabidopsis thaliana [Garai 2018]
- CobA; Methanobacterium ivanovii [Blanche 1991]
- CobA/HemD; Limosilactobacillus reuteri [Vannini 2011]
- CysG; Staphylococcus aureus [Videira 2020]
- HemD-CobA; Desulfovibrio vulgaris [Lobo 2009]
- NirE; Pseudomonas aeruginosa [Storbeck 2009, Storbeck 2011, Singh 2016]
- S-adenosyl-L-methionine-dependent uroporphyrinogen III methyltransferase; Pseudomonas aeruginosa [Storbeck 2011]
- S-adenosyl-L-methionine: uroporphyrinogen III methyltransferase; Zea mays [Fan 2006]
- S-adenosyl-L-methionine:uroporphyrinogen III methyltransferase; Methanobacterium ivanovii [Blanche 1991]
- SAM-dependent uroporphyrinogen III methyltransferase; Pseudomonas aeruginosa [Storbeck 2009]
- SUMT; Pseudomonas denitrificans (nom. rej.), Zea mays, Pseudomonas aeruginosa, Geobacillus stearothermophilus, Methanobacterium ivanovii [Vevodova 2004, Fan 2006, Storbeck 2009, Araya 2009, Blanche 1991]
- UMT; Hordeum vulgare, Escherichia coli [Wang 2014a, Wang 2014b]
- UPM1; Arabidopsis thaliana [Garai 2018]
- UroM; Staphylococcus aureus [Videira 2020]
- uroporphyrinogen III methyltransferase; Zea mays, Pseudomonas aeruginosa, Hordeum vulgare, Escherichia coli, Arabidopsis thaliana [Fan 2006, Storbeck 2009, Wang 2014a, Wang 2014b, Wang 2014c, Garai 2018]
- uroporphyrinogen III methyltransferase/synthase; Desulfovibrio vulgaris [Lobo 2009]
- uroporphyrinogen III synthase/methyltransferase; Limosilactobacillus reuteri [Vannini 2011]

References:
[Warren 1990a] Warren, M.J.; Gonzalez, M.D.; Williams, H.J.; Stolowich, N.J.; Scott, A.I. Uroporpyrinogen III methylase catalyzes the enzymatic synthesis of sirohydrochlorines II and IV by a clockwise mechanism (1990), J. Am. Chem. Soc., 112, 5343-5345.
[Warren 1990b] Warren, M.J.; Roessner, C.A.; Santander, P.J.; Scott, A.I. The Escherichia coli cysG gene encodes S-adenosylmethionine-dependent uroporphyrinogen III methylase (1990), Biochem. J., 265, 725-729.
[Blanche 1989] Blanche, F.; Debussche, L.; Thibaut, D.; Crouzet, J.; Cameron, B. Purification and characterization of S-adenosyl-L-methionine: uroporphyrinogen III methyltransferase from Pseudomonas denitrificans (1989), J. Bacteriol., 171, 4222-4231.
[Crouzet 1990] Crouzet, J.; Cauchois, L.; Blanche, F.; Debussche, L.; Thibaut, D.; Rouyez, M.C.; Rigault, S.; Mayaux, J.F.; Cameron, B. Nucleotide sequence of a Pseudomonas denitrificans 5.4-kilobase DNA fragment containing five cob genes and identification of structural genes encoding S-adenosyl-L-methionine: uroporphyrinogen III methyltransferase and cobyrinic acid a,c-diamide synthase (1990), J. Bacteriol., 172, 5968-5979.
[Sattler 1995] Sattler, I.; Roessner, C.A.; Stolowich, N.J.; Hardin, S.H.; Harris-Haller, L.W.; Yokubaitis, N.T.; Murooka, Y.; Hashimoto, Y.; Scott, A.I. Cloning, sequencing, and expression of the uroporphyrinogen III methyltransferease cobA gene of Propionibacterium freudenreichii (shermanii) (1995), J. Bacteriol., 177, 1564-1569.
[Chou 1995] Chou, P.L.; Ohtsuka, M.; Minowa, T.; Yamasato, K.; Sakano, Y.; Matsuzawa, H.; Ohta, T.; Sakai, H. Reddish Escherichia coli cells caused by overproduction of Bacillus stearothermophilus uroporphyrinogen III methylase: cloning, sequencing, and expression of the gene (1995), Biosci. Biotechnol. Biochem., 59, 1817-1824.
[Sakakibara 1996] Sakakibara, H.; Takei, K.; Sugiyama, T. Isolation and characterization of a cDNA that encodes maize uroporphyrinogen III methyltransferase, an enzyme involved in the synthesis of siroheme, which is a prosthetic group of nitrite reductase (1996), Plant J., 10, 883-892.
[Leustek 1997] Leustek, T.; Smith, M.; Murillo, M.; Singh, D.P.; Smith, A.G.; Woodcock, S.C.; Awan, S.J.; Warren, M.J. Siroheme biosynthesis in higher plants. Analysis of an S-adenosyl-L-methionine-dependent uroporphyrinogen III methyltransferase from Arabidopsis thaliana (1997), J. Biol. Chem., 272, 2744-2752.
[Woodcock 1998] Woodcock, S.C.; Raux, E.; Levillayer, F.; Thermes, C.; Rambach, A.; Warren, M.J. Effect of mutations in the transmethylase and dehydrogenase/chelatase domains of siroheme synthase (CysG) on siroheme and cobalamin biosynthesis (1998), Biochem. J., 330, 121-129.
[Raux 1999] Raux, E.; McVeigh, T.; Peters, S.E.; Leustek, T.; Warren, M.J. The role of Saccharomyces cerevisiae MET1p and MET8p in sirohaem and cobalamin biosynthesis (1999), Biochem. J., 338, 701-708.
[Rehse 2005] Rehse, P.H.; Kitao, T.; Tahirov, T.H. Structure of a closed-form uroporphyrinogen-III C-methyltransferase from Thermus thermophilus (2005), Acta Crystallogr. Sect. D, 61, 913-919.
[Vevodova 2004] Vevodova, J.; Graham, R.M.; Raux, E.; Schubert, H.L.; Roper, D.I.; Brindley, A.A.; Ian Scott, A.; Roessner, C.A.; Stamford, N.P.; Elizabeth Stroupe, M.; Getzoff, E.D.; Warren, M.J.; Wilson, K.S. Structure/function studies on a S-adenosyl-L-methionine-dependent uroporphyrinogen III C methyltransferase (SUMT), a key regulatory enzyme of tetrapyrrole biosynthesis (2004), J. Mol. Biol., 344, 419-433.
[Fan 2006] Fan, J.; Wang, D.; Liang, Z.; Guo, M.; Teng, M.; Niu, L. Maize uroporphyrinogen III methyltransferase: overexpression of the functional gene fragments in Escherichia coli and one-step purification (2006), Protein Expr. Purif., 46, 40-46.
[Lobo 2009] Lobo, S.A.; Brindley, A.; Warren, M.J.; Saraiva, L.M. Functional characterization of the early steps of tetrapyrrole biosynthesis and modification in Desulfovibrio vulgaris Hildenborough (2009), Biochem. J., 420, 317-325.
[Storbeck 2009] Storbeck, S.; Walther, J.; Mueller, J.; Parmar, V.; Schiebel, H.M.; Kemken, D.; Duelcks, T.; Warren, M.J.; Layer, G. The Pseudomonas aeruginosa nirE gene encodes the S-adenosyl-L-methionine-dependent uroporphyrinogen III methyltransferase required for heme d1 biosynthesis (2009), FEBS J., 276, 5973-5982.
[Araya 2009] Araya, M.A.; Tantalean, J.C.; Perez, J.M.; Fuentes, D.E.; Calderon, I.L.; Saavedra, C.P.; Burra, R.; Chasteen, T.G.; Vasquez, C.C. Cloning, purification and characterization of Geobacillus stearothermophilus V uroporphyrinogen-III C-methyltransferase: evaluation of its role in resistance to potassium tellurite in Escherichia coli (2009), Res. Microbiol., 160, 125-133.
[Vannini 2011] Vannini, V.; Rodriguez, A.; Vera, J.L.; de Valdez, G.F.; Taranto, M.P.; Sesma, F. Cloning and heterologous expression of Lactobacillus reuteri uroporphyrinogen III synthase/methyltransferase gene (cobA/hemD): preliminary characterization (2011), Biotechnol. Lett., 33, 1625-1632.
[Storbeck 2011] Storbeck, S.; Saha, S.; Krausze, J.; Klink, B.U.; Heinz, D.W.; Layer, G. Crystal structure of the heme d1 biosynthesis enzyme NirE in complex with its substrate reveals new insights into the catalytic mechanism of S-adenosyl-L-methionine-dependent uroporphyrinogen III methyltransferases (2011), J. Biol. Chem., 286, 26754-26767.
[Blanche 1991] Blanche, F.; Robin, C.; Couder, M.; Faucher, D.; Cauchois, L.; Cameron, B.; Crouzet, J. Purification, characterization, and molecular cloning of S-adenosyl-L-methionine:uroporphyrinogen III methyltransferase from Methanobacterium ivanovii (1991), J. Bacteriol., 173, 4637-4645.
[Wang 2014a] Wang, Z.; Li, S.; Li, J.; Li, J.; Rong, L.; Cheng, B.; Fan, J. Engineering uroporphyrinogen III methyltransferase as a red fluorescent reporter in E. coli (2014), Enzyme Microb. Technol., 61-62, 1-6.
[Wang 2014b] Wang, Z.; Yan, H.; Li, S.; Zhang, K.; Cheng, B.; Fan, J. Coupled selection of protein solubility in E. coli using uroporphyrinogen III methyltransferase as red fluorescent reporter (2014), J. Biotechnol., 186, 169-174.
[Wang 2014c] Wang, Z.; Li, S.; Li, J.; Li, J.; Rong, L.; Cheng, B.; Fan, J. Engineering uroporphyrinogen III methyltransferase as a red fluorescent reporter in E. coli (2014), Enzyme Microb. Technol., 61-62, 1-6 .
[Videira 2020] Videira, M.A.M.; Lobo, S.A.L.; Sousa, F.L.; Saraiva, L.M. Identification of the sirohaem biosynthesis pathway in Staphylococcus aureus (2020), FEBS J., 287, 1537-1553 .
[Garai 2018] Garai, S.; Tripathy, B. Alleviation of nitrogen and sulfur deficiency and enhancement of photosynthesis in arabidopsis thaliana by overexpression of uroporphyrinogen III methyltransferase (UPM1) (2018), Front. Plant Sci., 8, 2265 .
[Singh 2016] Singh, W.; Karabencheva-Christova, T.G.; Black, G.W.; Ainsley, J.; Dover, L.; Christov, C.Z. Conformational dynamics, ligand binding and effects of mutations in NirE an S-adenosyl-L-methionine dependent methyltransferase (2016), Sci. Rep., 6, 20107 .